Pathway figure: Functional interactions between genes under positive selection in the mTOR signaling pathway (ingenuity pathway analysis, IPA)
Paper: Comparative genomics of cetartiodactyla: energy metabolism underpins the transition to an aquatic lifestyle. Davina Derous, et al. Conserv Physiol. 2021;9(1):coaa136. PMC7816800, F7
Candidate Homo sapiens genes, from OCR of the figure and alias matching: INSR, IRS1, TSC2, PC, MTOR, RHEB, EIF4E, RHO, ATG13, ELF3, EIF4B
Candidate Mus musculus genes, from OCR of the figure and alias matching: pma, Insr, Irs1, Tsc2, pc, Mtor, Rheb, Eif4e, Rho, Atg13, Elf3, Eif4b

Caption: Functional interactions between genes under positive selection in the mTOR signaling pathway (ingenuity pathway analysis, IPA). Genes with functionally relevant amino-acid substitutions (PROVEAN score ≤ −2.5) coloured in yellow. Possible downstream damaging effects of these genes were visualized using the molecule activity predictor (MAP) tool in IPA (see prediction legend). These highlight important changes to key biological decisions about energetic investment.
